Pathway figure: Molecular targeted therapy in uterine serous carcinoma
Paper: Pathogenesis and Clinical Management of Uterine Serous Carcinoma. Li Zhang, et al. Cancers (Basel). 2020 Mar;12(3):686. PMC7140057, F5

Caption: Molecular targeted therapy in uterine serous carcinoma. Reported drugs targeting the PI3K/AKT/mTOR signaling pathway, cell cycle regulation, and the PD-1/PD-L1 pathway are under clinical investigation for the treatment of patients with uterine serous carcinoma.
